iSF_1195: genome-scale metabolic model of Shigella flexneri 2a str. 301
A model in the BiGG Models knowledgebase.

The model has 2630 reactions, 1917 metabolites and 1194 genes. Metabolites by compartment: cytosol 1060, periplasm 472, extracellular space 385.

Subsystems (reactions, genes):
- Extracellular exchange: 384, 0
- Transport, Inner Membrane: 302, 203
- Transport, Outer Membrane Porin: 271, 7
- Glycerophospholipid Metabolism: 224, 22
- Cofactor and Prosthetic Group Biosynthesis: 217, 174
- Alternate Carbon Metabolism: 153, 126
- Nucleotide Salvage Pathway: 136, 74
- Cell Envelope Biosynthesis: 132, 49
- Inorganic Ion Transport and Metabolism: 113, 70
- Lipopolysaccharide Biosynthesis / Recycling: 56, 43
- Membrane Lipid Metabolism: 52, 14
- Oxidative Phosphorylation: 49, 77
- Transport, Outer Membrane: 45, 22
- Arginine and Proline Metabolism: 39, 38
- Murein Recycling: 38, 29
- Purine and Pyrimidine Biosynthesis: 26, 22
- Unassigned: 24, 29
- tRNA Charging: 22, 23
- Tyrosine, Tryptophan, and Phenylalanine Metabolism: 22, 22
- Glycolysis/Gluconeogenesis: 22, 32
- Threonine and Lysine Metabolism: 18, 18
- Transport Outer Membrane Porin: 18, 5
- Transport; Inner Membrane: 17, 0
- Valine, Leucine, and Isoleucine Metabolism: 16, 15
- Murein Biosynthesis: 15, 9
- Transport: 15, 14
- Citric Acid Cycle: 14, 21
- Glycine and Serine Metabolism: 14, 14
- Cysteine Metabolism: 13, 24
- Methionine Metabolism: 13, 12
- Pentose Phosphate Pathway: 12, 12
- Reactions with no subsystem: 11, 11
- Alanine and Aspartate Metabolism: 10, 13
- Histidine Metabolism: 10, 9
- Pyruvate Metabolism: 9, 18
- Folate Metabolism: 9, 10
- 4 hydroxyphenylacetate catabolism: 9, 8
- Methylglyoxal Metabolism: 8, 7
- Anaplerotic Reactions: 8, 9
- Nitrogen Metabolism: 8, 13
- Intracellular demand: 7, 0
- Glutamate Metabolism: 6, 10
- Transport Inner Membrane: 6, 3
- Exchange: 5, 6
- Biomass and maintenance functions: 4, 2
- Glyoxylate Metabolism: 4, 4
- Alternate Carbon source: 4, 6
- Aromatic Acid Breakdown: 4, 8
- Lysine Metabolism: 2, 2
- Lipopolysaccharide Biosynthesis Recycling: 2, 6
- penicillin breakdown: 2, 4
- Alternate Carbon metabolism: 1, 2
- Tyrosine metabolism: 1, 1
- Tryptophan metabolism: 1, 1
- Transport Outer Membrane: 1, 4
- Benzoate degradation: 1, 1
- Tranpsort, Inner Membrane: 1, 2
- Histidine metabolism: 1, 0
- purine metabolism: 1, 1
- Intracellular source/sink: 1, 0
- Translation: 1, 1

Biomass reaction E. coli biomass objective function (iJO1366) - WT - with 53.95 GAM estimate: 0.000223 10-Formyltetrahydrofolate [cytosol] + 0.000223 2-Demethylmenaquinol 8 [cytosol] + 2.5e-05 [2Fe-2S] iron-sulfur cluster [cytosol] + 0.000248 [4Fe-4S] iron-sulfur cluster [cytosol] + 0.000223 5-Methyltetrahydrofolate [cytosol] + 0.000279 Acetyl-CoA [cytosol] + 0.000223 Adenosylcobalamin [cytosol] + 0.499149 L-Alanine [cytosol] + 0.000223 S-Adenosyl-L-methionine [cytosol] + 0.28742 L-Arginine [cytosol] + 0.234232 L-Asparagine [cytosol] + 0.234232 L-Aspartate [cytosol] + 54.12 ATP [cytosol] + 0.000116 Bis-molybdopterin guanine dinucleotide [cytosol] + 2e-06 Biotin [cytosol] + 0.004952 Calcium [cytosol] + 0.000223 Chorismate [cytosol] + 0.004952 Chloride [cytosol] + 0.002944 Cardiolipin (tetrahexadecanoyl, n-C16:0) [periplasm] + 0.00229 Cardiolipin (tetrahexadec-9-enoyl, n-C16:1) [periplasm] + 0.00118 Cardiolipin (tetraoctadec-11-enoyl, n-C18:1) [periplasm] + 0.000168 Coenzyme A [cytosol] + 2.4e-05 Co2+ [cytosol] + 0.008151 Core oligosaccharide lipid A [extracellular space] + 0.129799 CTP [cytosol] + 0.000674 Copper [cytosol] + 0.088988 L-Cysteine [cytosol] + 0.024805 DATP [cytosol] + 0.025612 DCTP [cytosol] + 0.025612 DGTP [cytosol] + 0.024805 DTTP [cytosol] + 0.000223 Enterochelin [cytosol] + 0.000223 Flavin adenine dinucleotide oxidized [cytosol] + 0.006388 Fe2+ [cytosol] + 0.007428 Iron (Fe3+) [cytosol] + 0.255712 L-Glutamine [cytosol] + 0.255712 L-Glutamate [cytosol] + 0.595297 Glycine [cytosol] + 0.154187 Glycogen [cytosol] + 0.000223 Reduced glutathione [cytosol] + 0.209121 GTP [cytosol] + 48.7529 H2O [cytosol] + 0.000223 Heme O [cytosol] + 0.092056 L-Histidine [cytosol] + 0.282306 L-Isoleucine [cytosol] + 0.18569 Potassium [cytosol] + 0.437778 L-Leucine [cytosol] + 3e-06 Lipoate (protein bound) [cytosol] + 0.333448 L-Lysine [cytosol] + 3.1e-05 Malonyl CoA [cytosol] + 0.149336 L-Methionine [cytosol] + 0.008253 Magnesium [cytosol] + 0.000223 5,10-Methylenetetrahydrofolate [cytosol] + 0.000658 Manganese [cytosol] + 7e-06 Molybdate [cytosol] + 7e-06 Molybdopterin cytosine dinucleotide [cytosol] + 7e-06 Molybdopterin guanine dinucleotide [cytosol] + 0.000223 Menaquinol 8 [cytosol] + 0.001345 Two linked disacharide tripeptide murein units (uncrosslinked, middle of chain) [periplasm] + 0.000605 Two disacharide linked murein units, tripeptide crosslinked tetrapeptide (A2pm->D-ala) (middle of chain) [periplasm] + 0.005381 Two linked disacharide tetrapeptide murein units (uncrosslinked, middle of chain) [periplasm] + 0.005448 Two disacharide linked murein units, tetrapeptide corsslinked tetrapeptide (A2pm->D-ala) (middle of chain) [periplasm] + 0.000673 Three disacharide linked murein units (tetrapeptide crosslinked tetrapeptide (A2pm->D-ala) & tetrapeptide corsslinked tetrapeptide (A2pm->D-ala)) (middle of chain) [periplasm] + 0.001787 Nicotinamide adenine dinucleotide [cytosol] + 4.5e-05 Nicotinamide adenine dinucleotide - reduced [cytosol] + 0.000112 Nicotinamide adenine dinucleotide phosphate [cytosol] + 0.000335 Nicotinamide adenine dinucleotide phosphate - reduced [cytosol] + 0.012379 Ammonium [cytosol] + 0.000307 Nickel [cytosol] + 0.012366 Phosphatidylethanolamine (dihexadecanoyl, n-C16:0) [cytosol] + 0.031798 Phosphatidylethanolamine (dihexadecanoyl, n-C16:0) [periplasm] + 0.009618 Phosphatidylethanolamine (dihexadec-9enoyl, n-C16:1) [cytosol] + 0.024732 Phosphatidylethanolamine (dihexadec-9enoyl, n-C16:1) [periplasm] + 0.004957 Phosphatidylethanolamine (dioctadec-11-enoyl, n-C18:1) [cytosol] + 0.012747 Phosphatidylethanolamine (dioctadec-11-enoyl, n-C18:1) [periplasm] + 0.005707 Phosphatidylglycerol (dihexadecanoyl, n-C16:0) [cytosol] + 0.004892 Phosphatidylglycerol (dihexadecanoyl, n-C16:0) [periplasm] + 0.004439 Phosphatidylglycerol (dihexadec-9-enoyl, n-C16:1) [cytosol] + 0.003805 Phosphatidylglycerol (dihexadec-9-enoyl, n-C16:1) [periplasm] + 0.002288 Phosphatidylglycerol (dioctadec-11-enoyl, n-C18:1) [cytosol] + 0.001961 Phosphatidylglycerol (dioctadec-11-enoyl, n-C18:1) [periplasm] + 0.180021 L-Phenylalanine [cytosol] + 0.000223 Protoheme [cytosol] + 0.214798 L-Proline [cytosol] + 0.03327 Putrescine [cytosol] + 0.000223 Pyridoxal 5'-phosphate [cytosol] + 0.000223 Ubiquinol-8 [cytosol] + 0.000223 Riboflavin [cytosol] + 0.209684 L-Serine [cytosol] + 0.000223 Siroheme [cytosol] + 0.004126 Sulfate [cytosol] + 0.006744 Spermidine [cytosol] + 9.8e-05 Succinyl-CoA [cytosol] + 0.000223 5,6,7,8-Tetrahydrofolate [cytosol] + 0.000223 Thiamine diphosphate [cytosol] + 0.246506 L-Threonine [cytosol] + 0.055234 L-Tryptophan [cytosol] + 0.133993 L-Tyrosine [cytosol] + 5.5e-05 Undecaprenyl diphosphate [cytosol] + 0.140101 UTP [cytosol] + 0.411184 L-Valine [cytosol] + 0.000324 Zinc [cytosol] => 53.95 ADP [cytosol] + 53.95 H+ [cytosol] + 53.9459 Phosphate [cytosol] + 0.749831 Diphosphate [cytosol]

Biomass reaction E. coli biomass objective function (iJO1366) - core - with 53.95 GAM estimate: 0.000223 10-Formyltetrahydrofolate [cytosol] + 2.6e-05 [2Fe-2S] iron-sulfur cluster [cytosol] + 0.000223 2-Octaprenyl-6-hydroxyphenol [cytosol] + 0.00026 [4Fe-4S] iron-sulfur cluster [cytosol] + 0.513689 L-Alanine [cytosol] + 0.000223 S-Adenosyl-L-methionine [cytosol] + 0.295792 L-Arginine [cytosol] + 0.241055 L-Asparagine [cytosol] + 0.241055 L-Aspartate [cytosol] + 54.1248 ATP [cytosol] + 0.000122 Bis-molybdopterin guanine dinucleotide [cytosol] + 2e-06 Biotin [cytosol] + 0.005205 Calcium [cytosol] + 0.005205 Chloride [cytosol] + 0.000576 Coenzyme A [cytosol] + 2.5e-05 Co2+ [cytosol] + 0.133508 CTP [cytosol] + 0.000709 Copper [cytosol] + 0.09158 L-Cysteine [cytosol] + 0.026166 DATP [cytosol] + 0.027017 DCTP [cytosol] + 0.027017 DGTP [cytosol] + 0.026166 DTTP [cytosol] + 0.000223 Flavin adenine dinucleotide oxidized [cytosol] + 0.006715 Fe2+ [cytosol] + 0.007808 Iron (Fe3+) [cytosol] + 0.26316 L-Glutamine [cytosol] + 0.26316 L-Glutamate [cytosol] + 0.612638 Glycine [cytosol] + 0.215096 GTP [cytosol] + 48.6015 H2O [cytosol] + 0.094738 L-Histidine [cytosol] + 0.290529 L-Isoleucine [cytosol] + 0.195193 Potassium [cytosol] + 0.019456 KDO(2)-lipid IV(A) [extracellular space] + 0.450531 L-Leucine [cytosol] + 0.343161 L-Lysine [cytosol] + 0.153686 L-Methionine [cytosol] + 0.008675 Magnesium [cytosol] + 0.000223 5,10-Methylenetetrahydrofolate [cytosol] + 0.000691 Manganese [cytosol] + 7e-06 Molybdate [cytosol] + 0.013894 Two disacharide linked murein units, pentapeptide crosslinked tetrapeptide (A2pm->D-ala) (middle of chain) [periplasm] + 0.001831 Nicotinamide adenine dinucleotide [cytosol] + 0.000447 Nicotinamide adenine dinucleotide phosphate [cytosol] + 0.013013 Ammonium [cytosol] + 0.000323 Nickel [cytosol] + 0.017868 Phosphatidylethanolamine (dihexadecanoyl, n-C16:0) [cytosol] + 0.045946 Phosphatidylethanolamine (dihexadecanoyl, n-C16:0) [periplasm] + 0.054154 Phosphatidylethanolamine (dihexadec-9enoyl, n-C16:1) [cytosol] + 0.02106 Phosphatidylethanolamine (dihexadec-9enoyl, n-C16:1) [periplasm] + 0.185265 L-Phenylalanine [cytosol] + 0.000223 Protoheme [cytosol] + 0.221055 L-Proline [cytosol] + 0.000223 Pyridoxal 5'-phosphate [cytosol] + 0.000223 Riboflavin [cytosol] + 0.215792 L-Serine [cytosol] + 0.000223 Siroheme [cytosol] + 0.004338 Sulfate [cytosol] + 0.000223 5,6,7,8-Tetrahydrofolate [cytosol] + 0.000223 Thiamine diphosphate [cytosol] + 0.253687 L-Threonine [cytosol] + 0.056843 L-Tryptophan [cytosol] + 0.137896 L-Tyrosine [cytosol] + 5.5e-05 Undecaprenyl diphosphate [cytosol] + 0.144104 UTP [cytosol] + 0.423162 L-Valine [cytosol] + 0.000341 Zinc [cytosol] => 53.95 ADP [cytosol] + 53.95 H+ [cytosol] + 53.9457 Phosphate [cytosol] + 0.773903 Diphosphate [cytosol]